Clodronic Acid
Bos taurus, Comparative Toxicogenomics Database, MeSH D004002

Clodronic Acid results in decreased activity of protein:
- CYP21A2 (PMID 12208672)

Effects on cell and tissue processes:
- Clodronic Acid results in decreased cell population proliferation, in Adrenal Cortex, Cells, Cultured (PMID 12208672)
